Pathway: quinoline degradation
Organism: Comamonas testosteroni (Pseudomonas testosteroni)

Class: Xenobiotic degradation

Member: Quinoline 2-oxidoreductase alpha chain, UniProt P80464, EC 1.3.99.17
  quinoline + A + H2O = quinolin-2(1H)-one + AH2 [RHEA:17749] PMID:7556204
  Cofactors: Mo-molybdopterin cytosine dinucleotide
  Function: Converts (3-methyl-)-quinoline to (3-methyl-)2-oxo-1,2-dihydroquinoline.
Member: Quinoline 2-oxidoreductase beta chain, UniProt P80465, EC 1.3.99.17
  quinoline + A + H2O = quinolin-2(1H)-one + AH2 [RHEA:17749] PMID:7556204
  Cofactors: FAD
Member: Quinoline 2-oxidoreductase gamma chain, UniProt P80466, EC 1.3.99.17
  quinoline + A + H2O = quinolin-2(1H)-one + AH2 [RHEA:17749] PMID:7556204
  Cofactors: [2Fe-2S] cluster
